vMN_ref_parameter_set.ode (SBML model, repository matthiaskoenig/sbmlutils)

XPP model
This model was converted from XPP ode format to SBML using sbmlutils-0.1.5a6.
# PARAMETERS p i0=2.5,is=0.0,ton=100,toff=900,A=0.0,f=0.0,B=0.0 p gm=1 p gnap=0.04,gh=0.05 p gna=100.0,gkdr=20.0,gahp=10.0,gl=0.12 p Cm=1,Vna=55.0,Vk=-90,Vh=-27.4,Vl=-70 p Vsyn=0 p THm=-28.0,Km=-7.8,THh=-50.0,Kh=7.0 p THn=-23.0,Kn=-15.0 p THp=-53.0,Kp=-5.0 p THu=-25.0,Ku=-3,tauu=75.0 p THz=-45.0,Kz=-4.25,tauz=75.0 p THr=-83.9,Kr=7.4 # # # INITIAL CONDITIONS V(0)=-67.231830 h(0)=0.92141213 n(0)=0.0497938 z(0)=0.00040176 u(0)=0.00040176 r(0)=0.095137881 # # # FUNCTIONS Ina(V,h)=gna*(minf(V)^3)*h*(V-Vna) minf(V)=1.0/(1.0+exp((V-THm)/Km)) hinf(V)=1.0/(1.0+exp((V-THh)/Kh)) tauh(V)=30.0/(exp((V+50.0)/15.0)+exp(-(V+50.0)/16.0)) # Ikdr(V,n)=gkdr*(n^4)*(V-Vk) ninf(V)=1.0/(1.0+exp((V-THn)/Kn)) taun(V)=7.0/(exp((V+40.0)/40.0)+exp(-(V+40.0)/50.0)) # Inap(V)=gnap*pinf(V)*(V-Vna) pinf(V)=1.0/(1+exp((V-THp)/Kp)) # Im(V,z)=gm*z*(V-Vk) zinf(V)=1.0/(1+exp((V-THz)/Kz)) # Iahp(V,u)=gahp*u*(V-Vk) uinf(V)=1.0/(1+exp((V-THu)/Ku)) # Ih(V,r)=gh*r*(V-Vh) rinf(V)=1.0/(1+exp((V-THr)/Kr)) taur(V)=6000.0/(exp((V+140.0)/21.6)+exp(-(V+40.0)/22.7)) # Il(V)=gl*(V-Vl) # Istep(t)=is*heav(t-ton)*heav(toff-t) Icos(t)=i0+A*cos(2*Pi*f*t) Iapp(t)=Istep(t)+Icos(t) aux I = Iapp(t) # # Isyn(V,t)=B*(1+cos(2*Pi*f*t))*(V-Vsyn) # # # # EQUATIONS V'=(-Ina(V,h)-Ikdr(V,n)-Iahp(V,u)-Im(V,z)-Inap(V)-Ih(V,r)-Isyn(V,t)-Il(V)+Iapp(t))/Cm h'=(hinf(v)-h)/tauh(v) n'=(ninf(v)-n)/taun(v) z'=(zinf(v)-z)/tauz u'=(uinf(v)-u)/tauu r'=(rinf(v)-r)/taur(v) # # # # # # xpp formatting @ XP=t @ YP=vs @ TOTAL=3000,DT=0.01 @ MAXSTOR=8000000,BOUNDS=10000,method=runge-kutta @ xlo=0,xhi=3000,ylo=-92,yhi=53 # @ NTST=250,NMAX=55000,NPR=50 @ DS=0.2,DSMIN=0.001,DSMAX=0.3 @ PARMIN=-30,PARMAX=400,NORMMIN=0.0,NORMMAX=10000.0 @ AUTOVAR=vs,AUTOXMIN=-25.0,AUTOXMAX=400.0,AUTOYMIN=-80.0,AUTOYMAX=55.0
done
This file has been produced by sbmlutils.
Copyright © 2017 Matthias Koenig
Redistribution and use of any part of this model, with or without modification, are permitted provided that the following conditions are met:
Redistributions of this SBML file must retain the above copyright notice, this list of conditions and the following disclaimer.
Redistributions in a different form must reproduce the above copyright notice, this list of conditions and the following disclaimer in the documentation and/or other materials provided with the distribution.


Rules and equations
- d(v)/dt = (-ina(v, h, gna, km, thm, vna) - ikdr(v, n, gkdr, vk) - iahp(v, u, gahp, vk) - im(v, z, gm, vk) - inap(v, gnap, kp, thp, vna) - ih(v, r, gh, vh) - isyn(v, t, b, f, vsyn) - il(v, gl, vl) + iapp(t, a, f, i0, is, toff, ton)) / cm
- d(h)/dt = (hinf(v, kh, thh) - h) / tauh(v)
- d(n)/dt = (ninf(v, kn, thn) - n) / taun(v)
- d(z)/dt = (zinf(v, kz, thz) - z) / tauz
- d(u)/dt = (uinf(v, ku, thu) - u) / tauu
- d(r)/dt = (rinf(v, kr, thr) - r) / taur(v)
- i = iapp(t, a, f, i0, is, toff, ton)
- t = time

Functions
- max(x, y) = {x if x > y; otherwise y}
- min(x, y) = {x if x < y; otherwise y}
- heav(x) = {0 if x < 0; 0.5 if x = 0; 1 if x > 0; otherwise 0}
- mod(x, y) = {x - y * ceiling(x / y) if x < 0 xor y < 0; otherwise x - y * floor(x / y)}
- ina(v, h, gna, km, thm, vna) = gna * minf(v, km, thm)^3 * h * (v - vna)
- minf(v, km, thm) = 1 / (1 + exp((v - thm) / km))
- hinf(v, kh, thh) = 1 / (1 + exp((v - thh) / kh))
- tauh(v) = 30 / (exp((v + 50) / 15) + exp((-(v + 50)) / 16))
- ikdr(v, n, gkdr, vk) = gkdr * n^4 * (v - vk)
- ninf(v, kn, thn) = 1 / (1 + exp((v - thn) / kn))
- taun(v) = 7 / (exp((v + 40) / 40) + exp((-(v + 40)) / 50))
- inap(v, gnap, kp, thp, vna) = gnap * pinf(v, thp, kp) * (v - vna)
- pinf(v, kp, thp) = 1 / (1 + exp((v - thp) / kp))
- im(v, z, gm, vk) = gm * z * (v - vk)
- zinf(v, kz, thz) = 1 / (1 + exp((v - thz) / kz))
- iahp(v, u, gahp, vk) = gahp * u * (v - vk)
- uinf(v, ku, thu) = 1 / (1 + exp((v - thu) / ku))
- ih(v, r, gh, vh) = gh * r * (v - vh)
- rinf(v, kr, thr) = 1 / (1 + exp((v - thr) / kr))
- taur(v) = 6000 / (exp((v + 140) / 21.6) + exp((-(v + 40)) / 22.7))
- il(v, gl, vl) = gl * (v - vl)
- istep(t, is, toff, ton) = is * heav(t - ton) * heav(toff - t)
- icos(t, a, f, i0) = i0 + a * cos(2 * pi * f * t)
- iapp(t, a, f, i0, is, toff, ton) = istep(t, is, ton, toff) + icos(t, i0, a, f)
- isyn(v, t, b, f, vsyn) = b * (1 + cos(2 * pi * f * t)) * (v - vsyn)

Parameters
i0 (i0 = 2.5) = 2.5; is (is = 0.0) = 0; ton (ton = 100) = 100; toff (toff = 900) = 900; a (a = 0.0) = 0; f (f = 0.0) = 0; b (b = 0.0) = 0; gm (gm = 1) = 1; gnap (gnap = 0.04) = 0.04; gh (gh = 0.05) = 0.05; gna (gna = 100.0) = 100; gkdr (gkdr = 20.0) = 20
gahp (gahp = 10.0) = 10; gl (gl = 0.12) = 0.12; cm (cm = 1) = 1; vna (vna = 55.0) = 55; vk (vk = -90) = -90; vh (vh = -27.4) = -27.4; vl (vl = -70) = -70; vsyn (vsyn = 0) = 0; thm (thm = -28.0) = -28; km (km = -7.8) = -7.8; thh (thh = -50.0) = -50; kh (kh = 7.0) = 7
thn (thn = -23.0) = -23; kn (kn = -15.0) = -15; thp (thp = -53.0) = -53; kp (kp = -5.0) = -5; thu (thu = -25.0) = -25; ku (ku = -3) = -3; tauu (tauu = 75.0) = 75; thz (thz = -45.0) = -45; kz (kz = -4.25) = -4.25; tauz (tauz = 75.0) = 75; thr (thr = -83.9) = -83.9; kr (kr = 7.4) = 7.4
v (v = -67.231830) = -67.2318; h (h = 0.92141213) = 0.921412; n (n = 0.0497938) = 0.0497938; z (z = 0.00040176) = 0.00040176; u (u = 0.00040176) = 0.00040176; r (r = 0.095137881) = 0.0951379